Ortholog: two-component system, sporulation sensor kinase E
KEGG ortholog K13533
Symbol: kinE
EC: 2.7.13.3

[Pathways]
Two-component system (map02020)

[Functional classification]
KEGG Orthology (KO) > Brite Hierarchies > Protein families: metabolism > Protein kinases
KEGG Orthology (KO) > Brite Hierarchies > Protein families: signaling and cellular processes > Two-component system
Enzymes > 2. Transferases > 2.7  Transferring phosphorus-containing groups > 2.7.13  Protein-histidine kinases > 2.7.13.3  histidine kinase
Protein kinases > Histidine kinases > Spo family [OT]
Two-component system > Spo family > KinABCDE-Spo0FA (sporulation control)

[Genes in model organisms]
Bacillus subtilis subsp. subtilis 168: kinE

[Cross-references]
GO: 0000155

[References]
Jiang M et al. Multiple histidine kinases regulate entry into stationary phase and sporulation in Bacillus subtilis. Mol Microbiol 38:535-42 (2000) doi:10.1046/j.1365-2958.2000.02148.x
